Caption: Inhibition of the MAPK(RAS-RAF-MEK-ERK) signaling pathway by BRAF inhibitors and MEK inhibitorsMAPK, mitogen-activated protein kinase; RTK, receptor-tyrosine-kinase
Paper: The Systemic Treatment of Melanoma. Patrick Terheyden, et al. Dtsch Arztebl Int. 2019 Jul;116(29-30):497-504. PMC6726851, F2
Pathway figure: Inhibition of the MAPK(RAS-RAF-MEK-ERK) signaling pathway by BRAF inhibitors and MEK inhibitorsMAPK, mitogen-activated protein kinase; RTK, receptor-tyrosine-kinase
